ELK3 (ELK3, ETS-domain protein (SRF accessory protein 2))
Signalling relations curated in SPIKE. Organism: Homo sapiens.

Member of: ELKs (family)
Upstream: CTBP1 inhibits (-) ELK3 by physical interaction [Buchwalter 2004, PMID 14693367]
Interacts with: PIK3R1 [PMID 17474147]; NCK1 [PMID 17474147]; CTBP1 (IP) [PMID 16713569]; ID2 [PMID 10022839]